# The Copper Resistance Putative Porin (CopB) Family (TC 1.B.76)

Transporter Classification Database family. Class 1: Channels/Pores; subclass 1.B: β-Barrel Porins.

The CopB family consists of proteins with about 420 aas with a single N-terminal hydrophobic TMS, followed by a hydrophilic region of about 200 residues, followed by a beta structured domain predicted to be an outer membrane beta barrel domain by PRED-TMBB. These proteins show similarity to the C-terminal domain of iron oxidase in TC family 2.A.108.1 (Behlau et al. 2011).